WWTR1 (Homo sapiens): relations recorded in PhosphoSitePlus

WWTR1 has its phosphorylation controlled by ABL2 [PMID 31825826]; CDK1 [PMID 18669648, 20068231, 20736484, 20815410, 21712546, 22617229 and 5 more]; LATS1 [PMID 18227151, 19648646, 20412773, 20594350, 20736484, 20815410 and 32 more]; LATS2 [PMID 18227151, 19648646, 20412773, 20594350, 20736484, 20815410 and 32 more]; YES1 [PMID 35041461].